Global analysis of differential gene expression within the porcine conceptus transcriptome as it transitions through spherical, ovoid, and tubular morphologies during the initiation of elongation
Global analysis of differential gene expression within the porcine conceptus transcriptome as it transitions through spherical, ovoid, and tubular morphologies during the initiation of elongation. Sophie C. Walsh, et al. Mol Reprod Dev. 2022 Apr;89(4):175-201. PMC9305853, F4

Proposed mechanisms of interactions among highlighted significant DEGs throughout the 1st MT from S to O blastocysts (O vs. S) and across the OMT from S to T blastocysts (T vs. S) that indicate differential conceptus regulation of cytokine and growth factor signaling throughout the initiation of elongation. Conceptus IFN‐γ can induce expression of CXCL12 within both the conceptus and endometrium; CXCL12 can recruit Tregs to the maternal‐conceptus interface. Conceptus IL1Bs activate NF‐κB, which can also induce expression of IL1Bs. Endometrial FGF7 and IGF‐1, as well as conceptus FGF10, signal through the MAPK pathway by binding to conceptus FGFR2 and IGF1R. Additionally, binding of conceptus IGFBP3 to IGF‐1 may inhibit its attachment to IGF1R. Cleavage of IGFBP3 by plasmin to increase IGF‐1 bioavailability may be reduced through inhibition of PA plasminogen activation by conceptus SERPINE1. RBP4 may regulate delivery of RDs to the conceptus, which can induce expression of conceptus TGFBs. Latent TGF‐β complexes secreted by the conceptus can facilitate maternal‐conceptus attachment by binding to ITGs on both the endometrium and conceptus. These interactions between latent TGF‐β complexes and ITGs may also induce conformational changes in the latent complexes, enabling binding of bioactive TGF‐βs to both conceptus and endometrial TGFBRs. Further, PA‐activated plasmin is also able to generate bioactive TGF‐βs through proteolysis of latent TGF‐βs. All highlighted conceptus DEGs were significant between both O versus S and T versus S distinct morphologies unless specifically indicated by an asterisk: orange asterisk = significant between O versus S, while not significant between T versus S. Significant DEGs between blastocysts at sequential stages of development throughout the 1st MT are indicated by bubbles corresponding to specific developmental stage comparisons: 1a = ST1 versus S; and 1c = O versus OT1. Green DEGs, upregulated; red DEGs, downregulated; ITGs, integrins; LAP, latency‐associated peptide; MAPK, mitogen‐activated protein kinase; NF‐κB, nuclear factor kappa B; PA, plasminogen activator; pln, plasmin; plngn, plasminogen; RDs, retinoids; TGFBRs, TGF‐β receptors; Treg, regulatory T cell

Candidate Homo sapiens genes, from OCR of the figure and alias matching: IFNG, CXCL12, FGFR2, FGF10, IL1B, SERPINE1, IGF1R, PLN, IGF1, FGF7, TGFB1, TGFB3, LAP
